A human gene variant entry

Variations:
  mutations; OmimVar: 604973

Networks:
  Complement cascade (nt06513)

Diseases:
  Mannose-binding lectin pathway component defects (H00105)

The variant described above: FCN3 mutation
KEGG variant 8547v1, Homo sapiens
Type: Loss of function
Gene: FCN3  ficolin 3

References:
  Munthe-Fog L et al. Immunodeficiency associated with FCN3 mutation and ficolin-3 deficiency. N Engl J Med 360:2637-44 (2009) PMID:19535802
